MNXR179799: R_Nicotinate_nucleotide_pyrophosphate_phosphoribosyltransferase__carboxylating_

Reaction: 5 5-phospho-alpha-D-ribose 1-diphosphate + 3 quinolinate = 3 nicotinate beta-D-ribonucleotide + 6 diphosphate + 13 carbon monoxide(1+)
Not balanced or not checked.
Compounds:
- 5-phospho-alpha-D-ribose 1-diphosphate (MNXM1104453; chebi:58017), C5H8O14P3, charge -5, SMILES O=P([O-])([O-])OC[C@H]1O[C@H](OP(=O)([O-])OP(=O)([O-])[O-])[C@H](O)[C@@H]1O
- quinolinate (MNXM555; chebi:29959), C7H3NO4, charge -2, SMILES O=C([O-])C1=CC=CN=C1C(=O)[O-]
- nicotinate beta-D-ribonucleotide (MNXM1108016; chebi:57502), C11H12NO9P, charge -2, SMILES O=C([O-])C1=CC=C[N+]([C@@H]2O[C@H](COP(=O)([O-])[O-])[C@@H](O)[C@H]2O)=C1
- diphosphate (MNXM11; chebi:33019), HO7P2, charge -3, SMILES [H]OP(=O)([O-])OP(=O)([O-])[O-]
- carbon monoxide(1+) (MNXM726638; chebi:58072), CHO, charge 1, SMILES [H]C#[O+]

The same reaction in each source database:
- ModelSEED rxn31437 (R_Nicotinate_nucleotide_pyrophosphate_phosphoribosyltransferase__carboxylating_; R_Nicotinate_nucleotide_pyrophosphate_phosphoribosyltransferase_carboxylating_; R_R03348_c): H+ + 5 PRPP + 3 Quinolinate = 6 PPi + 13 CO + 3 Nicotinate ribonucleotide
